EC 1.3.1.22: 3-oxo-5alpha-steroid 4-dehydrogenase (NADP+) (BRENDA) (part 3 of 8)
Reaction: a 3-oxo-5alpha-steroid + NADP+ = a 3-oxo-DELTA4-steroid + NADPH + H+

Metals and ions:
- not dependent on divalent cation; Digitalis lanata [Wendroth 1990]
- EDTA; Rattus norvegicus [Bertics 1984b]
- EDTA (stimulatory at concentration 2 mM); Digitalis lanata [Wendroth 1990]
- K+ (stimulate); Rattus norvegicus [Bertics 1984b]
- Li+ (stimulate); Rattus norvegicus [Bertics 1984b]
- Mg2+ (stimulatory at concentration 1 mM); Digitalis lanata [Wendroth 1990]

Activators (+):
- oxytocin does not stimulate enzyme activity or expression in human prostate epithelial cells; Homo sapiens [Assinder 2008]
- 2-mercaptoethanol (3fold activity at 1 mM); Digitalis lanata [Wendroth 1990]
- 3beta-acetoxy-16alpha-17alpha-epoxy-4-pregnen-20-one; Rattus norvegicus [Guzman 2005]
- 3beta-acetoxy-5,16-pregnadien-20-one; Rattus norvegicus [Guzman 2005]
- 4-pregnen-17-ol-3-one; Rattus norvegicus [Guzman 2005]
- androstandione (in male foreskin fibroblasts); Homo sapiens [Beckmann 1993]
- androstenedione (in male foreskin fibroblasts); Homo sapiens [Beckmann 1993]
- dihydrotestosterone (significantly increases 5alpha-R1 mRNA and 5alpha-R2 mRNA expression in male rats); Rattus norvegicus [Sanchez 2005]
- dilauroylphosphatidylcholine (marked stimulatory effect on activity); Rattus norvegicus [Ichihara 1987]
- dithiothreitol (3fold activity at 1 mM); Digitalis lanata [Wendroth 1990]
- dithiothreitol (no influence on microsomal enzyme, but slightly stimulating the solubilized enzyme); Rattus norvegicus [Bertics 1985]
- iodoacetamide (stimulatory on solubilized enzyme from microsomes); Rattus norvegicus [Bertics 1984b]
- morphine (morphine significantly reduces the testosterone concentration after acute and chronic exposure in the spinal cord. In contrast, the 5alpha-reductase 1 expression and of course dihydrotestosterone levels increase tfollowing chronic morphine administration); Rattus norvegicus [Sharif 2013]
- N-ethylmaleimide (stimulatory on solubilized enzyme from microsomes); Rattus norvegicus [Bertics 1984b]
- Oxytocin (increases activity in human prostate epithelial cells); Homo sapiens [Assinder 2008]
- phosphatidylserine (4fold increase in activity); Rattus norvegicus [Ichihara 1987]
- Phospholipids (stimulate); Rattus norvegicus [Bertics 1985]
- sulpiride (40 mg/kg doses induce mRNA expression of 5alphaR1 and 5alpha-R2); Rattus norvegicus [Sanchez 2008a]
- testosterone (in female genital skin fibroblasts); Homo sapiens [Beckmann 1993]

Inhibitors (-):
- enzyme is not inhibited by finasteride; Rhinella arenarum [Tesone 2012]
- flowers of Pueraria thomsonii, 50% ethanolic extract shows inhibitory activity of 60.2%; Rattus norvegicus [Murata 2012a]
- inhibitory effects on SRD5A2 of Chinese medicine herb extracts, of Anemarrhena aspholoides rhizomes, Pellodendron amurense bark, and Cinnamomum cassia bark, collected in China, Korea, and Japan, overview; Homo sapiens [Wang 2010]
- kinetic inhibition mechanism of steroidal and non-steroidal inhibitors, competitive steroidal inhibitors, type A or type B, act with a substrate-like or a product-like transition state, type C uncompetitive steroidal inhibitors, overview; Homo sapiens [Occhiato 2004]
- no inhibition of type 2 steroid 5alpha reductase at 0.01 mM N,N-diisopropyl-2-(4-(1-methyl-6-oxo-1,6-dihydropyridin-3-yl)phenoxy)acetamide, N-allyl-2-(4-(1-methyl-6-oxo-1,6-dihydropyridin-3-yl)phenoxy)acetamide, N,N-diisopropyl-2-(4-(1-methyl-6-oxopiperidin-3-yl)phenoxy)acetamide, 1-methyl-5-(4-(2-phenylacetyl)phenyl)pyridin-2(1H)-one, N,N-diisopropyl-2-(4-(2-methyl-4-oxo-3,4-dihydropyridin-1(2H)-yl)phenoxy) acetamide, 2-(16-(acetylthio)hexadecanamido)ethyl 6-(2-(4-(1-methyl-6-oxo-1,6-dihydropyridin-3-yl)phenoxy)acetamido)hex-4-enoate, and 2-(2-(16-(acetylthio)hexadecanamido)ethoxy)ethyl 6-(2-(4-(1-methyl-6-oxo-1,6-dihydropyridin-3-yl)phenoxy)acetamido)hex-4-enoate; Homo sapiens [McCarthy 2007]
- no inhibitory activity of yangonin, (+)-methysticin, (+)-kawain, 5,6-dehydrokawain, and 7,8-epoxyyangonin against 5alpha reductase; yangonin, (+)-methysticin, (+)-kawain, 5,6-dehydrokawain, and 7,8-epoxyyangonin show no significant 5alpha-reductase inhibitory activity; Rattus norvegicus [Hirata 2007]
- not inhibitory: stearic acid; Rattus norvegicus [Matsuda 2002]
- synthesis and inhibitory potency of compounds, IC50 values, and affinity for the androgen receptor in prostate, overview; Mesocricetus auratus [Cabeza 2004]
- synthesis of diverse steroidal tetrahydrooxazin-2-ones as potential inhibitors of the enzyme, IC50 of inhibitory compounds, overview; Homo sapiens [Woelfling 2004]
- theaflavin, gallic acid, and n-propyl gallate are poor inhibitors, physiological effects of inhibitors in vivo, overview; Rattus norvegicus [Lee 2004]
- (+)-methysticin; Rattus norvegicus [Hirata 2007]
- (+/-)-LY191704 (i.e. (4aS,10aR)-7-chloro-1-methyl-3,4,4a,9,10,10a-hexahydrophenanthren-2(1H)-one, non-steroidal, most potent benzoquinoline mimicing 4-azasteroid inhibitors, and specific for isozyme 5alphaR-1, IC50 is 30 nM); Homo sapiens [Occhiato 2004]
- (-)-epigallocatechin-3-gallate (i.e. EGCG, from Thea sativa, slightly inhibits the liver microsomal enzyme); Rattus norvegicus [Lee 2004]
- (10bR)-8-chloro-4,10b-dimethyl-4a,5,6,10b-tetrahydrophenanthridin-2(1H)-one (isoform II, 49% inhibition at 0.02 mM); Homo sapiens [Occhiato 2004]
- (10bR)-8-chloro-4,5,10b-trimethyl-4a,5,6,10b-tetrahydrophenanthridin-2(1H)-one (isoform II, 57% inhibition at 0.029 mM); Homo sapiens [Occhiato 2004]
- (10bR)-8-chloro-5,10b-dimethyl-4a,5,6,10b-tetrahydrophenanthridin-2(1H)-one (isoform II, 42% inhibition at 0.03 mM); Homo sapiens [Occhiato 2004]
- (1E,4E,6E)-1,7-bis(3-hydroxy-4-methoxyphenyl)hepta-1,4,6-trien-3-one; Homo sapiens [Srivilai 2017b]
- (1E,4E,6E)-1,7-bis(3-hydroxyphenyl)hepta-1,4,6-trien-3-one; Homo sapiens [Srivilai 2017b]
- (1E,4E,6E)-1,7-bis(4-hydroxy-3-methoxyphenyl)hepta-1,4,6-trien-3-one; Homo sapiens [Srivilai 2017b]
- (1E,4E,6E)-1,7-bis(4-hydroxyphenyl)hepta-1,4,6-trien-3-one; Homo sapiens [Srivilai 2017b]
- (1E,4E,6E)-1,7-diphenylhepta-1,4,6-trien-3-one; Homo sapiens [Srivilai 2017b]
- (1E,4E,6E)-1-(2-chlorophenyl)-7-phenylhepta-1,4,6-trien-3-one; Homo sapiens [Srivilai 2017b]
- (1E,4E,6E)-1-(3-hydroxy-4-methoxyphenyl)-7-(3-hydroxyphenyl)hepta-1,4,6-trien-3-one; Homo sapiens [Srivilai 2017b]
- (1E,4E,6E)-1-(3-nitrophenyl)-7-phenylhepta-1,4,6-trien-3-one; Homo sapiens [Srivilai 2017b]
- (1E,4E,6E)-1-(4-hydroxy-3-methoxyphenyl)-7-(3-hydroxyphenyl)hepta-1,4,6-trien-3-one; Homo sapiens [Srivilai 2017b]
- (1E,4E,6E)-1-(4-methoxyphenyl)-7-phenylhepta-1,4,6-trien-3-one; Homo sapiens [Srivilai 2017b]
- (1E,4E,6E)-7-(3-hydroxyphenyl)-1-(4-hydroxyphenyl)hepta-1,4,6-trien-3-one; Homo sapiens [Srivilai 2017b]
- (1E,4E,6E)-7-[3-(cycloprop-2-en-1-yloxy)phenyl]-1-(2-hydroxyphenyl)hepta-1,4,6-trien-3-one; Homo sapiens [Srivilai 2017b]
- (1E,6E)-1,7-bis(3,4-dihydroxyphenyl)hepta-1,6-diene-3,5-dione; Homo sapiens [Srivilai 2017b]
- (2E)-3-(4-hydroxy-3-methoxycyclohexa-1,5-dien-1-yl)-N-[2-(4-hydroxy-3-methoxyphenyl)ethyl]prop-2-enamide; Homo sapiens [Srivilai 2017b]
- (2E)-3-(4-hydroxy-3-methoxycyclohexa-1,5-dien-1-yl)-N-[2-(4-hydroxyphenyl)ethyl]prop-2-enamide; Homo sapiens [Srivilai 2017b]
- (2E)-3-(4-hydroxy-3-methoxycyclohexa-1,5-dien-1-yl)-N-[2-(4-methoxyphenyl)ethyl]prop-2-enamide; Homo sapiens [Srivilai 2017b]
- (2E,4E,6E,8E)-((2R,3R)-5,7-dihydroxy-2-(3,4,5-trihydroxyphenyl)chroman-3-yl)-3,7-dimethyl-9-(2,6,6-trimethylcyclohex-1-enyl)nona-2,4,6,8-tetraenoate (compound shows moderate anti-tumour activity in vivo); Rattus norvegicus [Lin 2010]
- (2R,3R)-5,7-dihydroxy-2-(3,4,5-trihydroxyphenyl)-3,4-dihydro-2H-chromen-3-yl palmitoate (activity of 3-O-acylated (e)-epigallocatechins increases with the increasing carbon numbers of the fatty acid moiety, reaching maximum for palmitoate); Rattus norvegicus [Lin 2010]
- (3R,4R)-3-(1,3-benzodioxol-5-ylmethyl)-4-(1,3,5-benzotrioxepin-6-ylmethyl)tetrahydrofuran-2-ol; Rattus norvegicus [Hirata 2007]
- (3R,4R)-3-(1,3-benzodioxol-5-ylmethyl)-4-(1,3,5-benzotrioxepin-7-ylmethyl)tetrahydrofuran-2-ol (i.e. (-)-cubebin); Rattus norvegicus [Hirata 2007]
- (3R,4R)-3-(1,3-benzodioxol-5-ylmethyl)-4-(2,3-dimethoxybenzyl)tetrahydrofuran-2-ol; Rattus norvegicus [Hirata 2007]
- (3R,4R)-3-(1,3-benzodioxol-5-ylmethyl)-4-(3,4-dimethoxybenzyl)tetrahydrofuran-2-ol (i.e. (-)-3,4-dimethoxy-3,4-desmethylenedioxycubebin); Rattus norvegicus [Hirata 2007]
- (4aS)-7-chloro-4a-methyl-2,3,4,4a-tetrahydrophenanthrene-2-carboxylic acid; Homo sapiens [Occhiato 2004]
- (4aS,10bS)-4,10b-dimethyl-8-[(E)-2-naphthylylvinyl]-1,4,4a,5,6,10b-hexahydrobenzo[f]quinolin-3(2H)-one (isoform I, 50% inhibition at 6 nM, isoform II, 50% inhibition at 0.00134 mM); Homo sapiens [Occhiato 2004]
- (4aS,10bS)-4,10b-dimethyl-8-[(E)-2-phenylvinyl]-1,4,4a,5,6,10b-hexahydrobenzo[f]quinolin-3(2H)-one (isoform I, 50% inhibition at 6 nM, isoform II, 50% inhibition at 0.0014 mM); Homo sapiens [Occhiato 2004]
- (4aS,10bS)-4,8-dimethyl-1,4,4a,5,6,10b-hexahydrobenzo[f]quinolin-3(2H)-one (isoform I, 50% inhibition at 11 nM); Homo sapiens [Occhiato 2004]
- (4aS,10bS)-8-(2-furyl)-4,10b-dimethyl-1,4,4a,5,6,10b-hexahydrobenzo[f]quinolin-3(2H)-one (isoform I, 50% inhibition at 59 nM, isoform II, 50% inhibition above 10 nM); Homo sapiens [Occhiato 2004]
- (4aS,10bS)-8-bromo-4-methyl-1,4,4a,5,6,10b-hexahydrobenzo[f]quinolin-3(2H)-one (isoform I, 50% inhibition at 35 nM); Homo sapiens [Occhiato 2004]
- (4aS,10bS)-8-chloro-1,4,4a,5,6,10b-hexahydrobenzo[f]quinolin-3(2H)-one (isoform I, 50% inhibition at 60 nM); Homo sapiens [Occhiato 2004]
- (4aS,10bS)-8-chloro-4,10b-dimethyl-1,4,4a,5,6,10b-hexahydrobenzo[f]quinolin-3(2H)-one (isoform I, 50% inhibition at 17 nM); Homo sapiens [Occhiato 2004]
- (4aS,10bS)-8-chloro-4-methyl-1,4,4a,5,6,10b-hexahydrobenzo[f]quinolin-3(2H)-one (isoform I, 50% inhibition at 8 nM, isoform II, 50% inhibition above 0.01 mM); Homo sapiens [Occhiato 2004]
- (4aS,10bS)-8-fluoro-4-methyl-1,4,4a,5,6,10b-hexahydrobenzo[f]quinolin-3(2H)-one (isoform I, 50% inhibition at 35 nM); Homo sapiens [Occhiato 2004]
- (4aS,10bS)-8-methoxy-4-methyl-1,4,4a,5,6,10b-hexahydrobenzo[f]quinolin-3(2H)-one (isoform I, 50% inhibition at 120 nM); Homo sapiens [Occhiato 2004]
- (4E,6E)-1-(4-hydroxyphenyl)-7-phenylhepta-4,6-dien-3-one; Homo sapiens [Srivilai 2017b]
- (4R)-4,8-dimethyl-4,4a,5,6-tetrahydro-3H-pyrido[1,2-a]quinolin-3-one (isoform I, 50% inhibition at 312 nM); Homo sapiens [Occhiato 2004]
- (4R)-8-chloro-4-methyl-4,4a,5,6-tetrahydro-3H-pyrido[1,2-a]quinolin-3-one (isoform I, 50% inhibition at 141 nM); Homo sapiens [Occhiato 2004]
- (4S)-4,8-dimethyl-4,4a,5,6-tetrahydro-3H-pyrido[1,2-a]quinolin-3-one (isoform I, 50% inhibition at 137 nM); Homo sapiens [Occhiato 2004]
- (5'S)-17beta-(2-chlorophenyl-4,5-dihydrooxazol-5-yl)androst-5-en-3-one; Rattus norvegicus [Szécsi 2010]
- (5'S)-17beta-(4-bromophenyl-4,5-dihydrooxazol-5-yl)androst-5-en-3-one; Rattus norvegicus [Szécsi 2010]
- (5alpha,20-R)-4-Diazo-21-hydroxy-20-methylpregnan-3-one (RMI18,341); Rattus norvegicus [Blohm 1980]
- (6E)-1-(4-hydroxyphenyl)-7-phenylhept-6-en-3-one; Homo sapiens [Srivilai 2017b]
- (6R)-8-chloro-6-methyl-4,4a,5,6-tetrahydro-3H-pyrido[1,2-a]quinolin-3-one (isoform I, 50% inhibition at 188 nM); Homo sapiens [Occhiato 2004]
- (Z)-((2R,3R)-5,7-dihydroxy-2-(3,4,5-trihydroxyphenyl)chroman-3-yl) hexadec-9-enoate; Rattus norvegicus [Lin 2010]
- 1,2,5,6-tetrahydro-3H-pyrido[1,2-a]quinolin-3-one (isoform I, 50% inhibition at 298 nM); Homo sapiens [Occhiato 2004]
- 1-methyl-5-(4-(2-phenylacetyl)phenyl)pyridin-2(1H)-one (61% inhibition of type 1 steroid 5alpha reductase at 0.01 mM); Homo sapiens [McCarthy 2007]
- 10-azasteroids (several); Homo sapiens [Occhiato 2004]
- 11-ketoprogesterone (complete inhibition); Rattus norvegicus [McGuire 1960]
- 17-diisopropylcarbamoyl-2-androsten-3-carboxylate; Homo sapiens [Metcalf 1989]
- 17-diisopropylcarbamoyl-3,5-androstadien-3-carboxylate; Homo sapiens [Metcalf 1989]
- 17-diisopropylcarbamoyl-3-androsten-3-carboxyate; Homo sapiens [Metcalf 1989]
- 17-diisopropylcarbamoyl-androstan-3-carboxylate; Homo sapiens [Metcalf 1989]
- 17-tert-butylcarbamoyl-3,5-androstadien-3-carbaldehyde; Homo sapiens [Metcalf 1989]
- 17-tert-butylcarbamoyl-3,5-androstadien-3-carboxylate (dead-end inhibition versus testosterone); Homo sapiens [Metcalf 1989]
- 17-tert-butylcarbamoyl-3,5-androstadien-3-ol; Homo sapiens [Metcalf 1989]
- 17a-(2-propionoxyethyl)-17-oxo-17a-aza-D-homo-3,5-androstadien-3-oic acid (0.01 mM, 100% inhibition; 0.01 mM, 8.5% inhibition); Homo sapiens [Aggarwal 2012]
- 17a-allyl-17-oxo-17a-aza-D-homo-3,5-androstadien-3-oic acid (0.01 mM, 0.4% inhibition; 0.01 mM, 99% inhibition); Homo sapiens [Aggarwal 2012]
- 17a-ethyl-17-oxo-17a-aza-D-homo-3,5-androstadien-3-oic acid (0.01 mM, 100% inhibition; 0.01 mM, 32.3% inhibition); Homo sapiens [Aggarwal 2012]
- 17a-methyl-17-oxo-17a-aza-D-homo-3,5-androstadien-3-oic acid (0.01 mM, 18.9% inhibition; 0.01 mM, 99% inhibition); Homo sapiens [Aggarwal 2012]
- 17alpha-hydroxyprogesterone; Rattus norvegicus [Scheer 1983]
- 17alpha-methyltestosterone; Rattus norvegicus [Shefer 1965]
- 17alpha-p-bromophenylcarbamoyloxy-4-pregnen-3 20-dione; Homo sapiens, Mesocricetus auratus [Bratoeff 2007]
- 17alpha-p-bromophenylcarbamoyloxy-4-pregnen-3,20-dione; Homo sapiens, Mesocricetus auratus [Bratoeff 2007]
- 17alpha-phenylcarbamoyloxy-4-pregnen-3,20-dione; Homo sapiens, Mesocricetus auratus [Bratoeff 2007]
- 17beta-(N-tert-butylcarbamoyl)androsta-3,5-diene-3-carboxylic acid; Homo sapiens [Ranjan 2002]
- 17beta-Carbamoyl-1,3,5(10)-estratriene-3-carboxylic acids (formation of enzyme-NADP+-inhibitor complex); Homo sapiens, Rattus norvegicus [Holt 1990b]
- 17beta-estradiol; Rattus norvegicus [Cheng 1975a]
- 17beta-estradiol (noncompetitive inhibition); Rattus norvegicus [Cheng 1975b]
- 17beta-hydroxyandrosta-1,4-dien-3-one (50% inhibition); Rattus norvegicus [McGuire 1960]
- 17beta[3-(N-4-bromophenyl)tetrahydrooxazin-2-on-6-yl]androst-4-en-3-one; Homo sapiens [Woelfling 2004]
- 17beta[3-(N-4-chlorophenyl)tetrahydrooxazin-2-on-6-yl]androst-4-en-3-one; Homo sapiens [Woelfling 2004]
- 17beta[3-(N-4-ethoxyphenyl)tetrahydrooxazin-2-on-6-yl]androst-4-en-3-one; Homo sapiens [Woelfling 2004]
- 17beta[3-(N-4-ethylphenyl)tetrahydrooxazin-2-on-6-yl]androst-4-en-3-one; Homo sapiens [Woelfling 2004]
- 17beta[3-(N-4-methoxyphenyl)tetrahydrooxazin-2-on-6-yl]androst-4-en-3-one; Homo sapiens [Woelfling 2004]
- 17beta[3-(N-4-phenyl)tetrahydrooxazin-2-on-6-yl]androst-4-en-3-one; Homo sapiens [Woelfling 2004]
- 17beta[3-(N-4-tolyl)tetrahydrooxazin-2-on-6-yl]androst-4-en-3-one (slight inhibition); Homo sapiens [Woelfling 2004]
- 19-norandrost-4-ene-3,17-dione (complete inhibition); Rattus norvegicus [McGuire 1960]
- 19-nortestosterone (complete inhibition); Rattus norvegicus [McGuire 1960]
- 2,4a,9,10-tetrahydrophenanthrene-2-carboxylic acid; Homo sapiens [Occhiato 2004]
- 2,5-dihydroxy-1,4-benzoquinone (inhibitor isolated from Thai mangrove Avicennia marina); Homo sapiens [Karnsomwan 2017]
- 2,6,4'-methoxybenzophenone (from Anemarrhena aspholoides rhizomes); Homo sapiens [Wang 2010]
- 2-(16-(acetylthio)hexadecanamido)ethyl 6-(2-(4-(1-methyl-6-oxo-1,6-dihydropyridin-3-yl)phenoxy)acetamido)hex-4-enoate (43% inhibition of type 1 steroid 5alpha reductase at 0.01 mM); Homo sapiens [McCarthy 2007]
- 2-(2-(16-(acetylthio)hexadecanamido)ethoxy)ethyl 6-(2-(4-(1-methyl-6-oxo-1,6-dihydropyridin-3-yl)phenoxy)acetamido)hex-4-enoate (33% inhibition of type 1 steroid 5alpha reductase at 0.01 mM); Homo sapiens [McCarthy 2007]
- 2-(2-hydroxypropan-2-yl)-2,3-dihydronaphtho[2,3-b]furan-4,9-dione (inhibitor isolated from Thai mangrove Avicennia marina); Homo sapiens [Karnsomwan 2017]
- 2-acetyl-2,3-dihydronaphtho[2,3-b]furan-4,9-dione (inhibitor isolated from Thai mangrove Avicennia marina); Homo sapiens [Karnsomwan 2017]
- 2-acetylnaphtho[2,3-b]furan-4,9-dione (inhibitor isolated from Thai mangrove Avicennia marina); Homo sapiens [Karnsomwan 2017]
- 2-hydroxy-4-[(4E,6E)-3-oxo-7-phenylhepta-4,6-dien-1-yl]phenyl acetate; Homo sapiens [Srivilai 2017b]
- 2-methoxy-5-[(6E)-3-methoxy-7-phenylhept-6-en-1-yl]benzene-1,4-diol; Homo sapiens [Srivilai 2017b]
- 2-propanoylnaphtho[2,3-b]furan-4,9-dione (inhibitor isolated from Thai mangrove Avicennia marina); Homo sapiens [Karnsomwan 2017]
- 20alpha-hydroxypregn-4-en-3-one (competitive); Rattus norvegicus [Cheng 1975b]
- 21,21-pentamethylene-4-aza-5alpha-pregn-1-ene-3,20-dione (i.e. L685,273, suppresses testicular enzyme activity during puberty by 75-86%); Rattus norvegicus [Killian 2003]
- 3-Androstene-3-carboxylic acids; Homo sapiens [Metcalf 1989]
- 3-Androstene-3-carboxylic acids (uncompetitive); Rattus norvegicus [Bhattacharyya 1995]
- 3-keto-5alpha-abiraterone; Homo sapiens [Peng 2020]
- 3-keto-Delta4-abiraterone; Homo sapiens [Peng 2020]
- 3beta-(3'-oxapentanoyloxy)-androst-5-en-17-one (good in vitro inhibitory activity, but compound does not bind to the androgen receptors); Homo sapiens [Arellano 2011]
- 3beta-acetoxyandrost-5-en-17-one (good in vitro inhibitory activity, but compound does not bind to the androgen receptors); Homo sapiens [Arellano 2011]
- 3beta-hexanoyloxyandrost-5-en-17-one (good in vitro inhibitory activity, but compound does not bind to the androgen receptors); Homo sapiens [Arellano 2011]
- 4,16-androstadien-3-one; Sus scrofa [Cooke 1997]
- 4,6,8-trimethyl-1,2,5,6-tetrahydro-3H-pyrido[1,2-a]quinolin-3-one (isoform I, 50% inhibition at 15.8 nM); Homo sapiens [Occhiato 2004]
- 4,8-dimethyl-1,2,5,6-tetrahydro-3H-pyrido[1,2-a]quinolin-3-one (isoform I, 50% inhibition at 20 nM); Homo sapiens [Occhiato 2004]
- 4-(1-[4-[acetyl(methyl)amino]-3-methylphenyl]-1-ethylpropyl)-2-methylphenyl diethylcarbamate (22% inhibition at 0.01 mM); Homo sapiens [Hosoda 2007]
- 4-(1-[4-[acetyl(methyl)amino]-3-methylphenyl]-1-ethylpropyl)phenyl diethylcarbamate (25% inhibition at 0.01 mM); Homo sapiens [Hosoda 2007]
- 4-(1-[4-[acetyl(methyl)amino]phenyl]-1-ethylpropyl)-2-methylphenyl diethylcarbamate (56% inhibition at 0.01 mM); Homo sapiens [Hosoda 2007]
- 4-(1-[4-[acetyl(methyl)amino]phenyl]-1-ethylpropyl)phenyl 4-methylpiperazine-1-carboxylate (17% inhibition at 0.01 mM); Homo sapiens [Hosoda 2007]
- 4-(1-[4-[acetyl(methyl)amino]phenyl]-1-ethylpropyl)phenyl azepane-1-carboxylate (70% inhibition at 0.01 mM); Homo sapiens [Hosoda 2007]
- 4-(1-[4-[acetyl(methyl)amino]phenyl]-1-ethylpropyl)phenyl azocane-1-carboxylate (20% inhibition at 0.001 mM); Homo sapiens [Hosoda 2007]
- 4-(1-[4-[acetyl(methyl)amino]phenyl]-1-ethylpropyl)phenyl bis(1-methylethyl)carbamate (72% inhibition at 0.01 mM); Homo sapiens [Hosoda 2007]
- 4-(1-[4-[acetyl(methyl)amino]phenyl]-1-ethylpropyl)phenyl bis(1-methylpropyl)carbamate (22% inhibition at 0.001 mM); Homo sapiens [Hosoda 2007]
- 4-(1-[4-[acetyl(methyl)amino]phenyl]-1-ethylpropyl)phenyl dibenzylcarbamate (51% inhibition at 0.001 mM); Homo sapiens [Hosoda 2007]
- 4-(1-[4-[acetyl(methyl)amino]phenyl]-1-ethylpropyl)phenyl dibutylcarbamate (32% inhibition at 0.001 mM); Homo sapiens [Hosoda 2007]
- 4-(1-[4-[acetyl(methyl)amino]phenyl]-1-ethylpropyl)phenyl diethylcarbamate (57% inhibition at 0.01 mM); Homo sapiens [Hosoda 2007]
- 4-(1-[4-[acetyl(methyl)amino]phenyl]-1-ethylpropyl)phenyl dimethylcarbamate (29% inhibition at 0.01 mM); Homo sapiens [Hosoda 2007]
- 4-(1-[4-[acetyl(methyl)amino]phenyl]-1-ethylpropyl)phenyl dipropylcarbamate (77% inhibition at 0.01 mM); Homo sapiens [Hosoda 2007]
- 4-(1-[4-[acetyl(methyl)amino]phenyl]-1-ethylpropyl)phenyl morpholine-4-carboxylate (15% inhibition at 0.01 mM); Homo sapiens [Hosoda 2007]
- 4-(1-[4-[acetyl(methyl)amino]phenyl]-1-ethylpropyl)phenyl piperidine-1-carboxylate (68% inhibition at 0.01 mM); Homo sapiens [Hosoda 2007]
- 4-(1-[4-[acetyl(methyl)amino]phenyl]-1-ethylpropyl)phenyl pyrrolidine-1-carboxylate (57% inhibition at 0.01 mM); Homo sapiens [Hosoda 2007]
- 4-(1-[4-[acetyl(methyl)amino]phenyl]-1-methylethyl)phenyl diethylcarbamate (16% inhibition at 0.01 mM); Homo sapiens [Hosoda 2007]
- 4-(1-[4-[acetyl(methyl)amino]phenyl]-1-propylbutyl)phenyl diethylcarbamate (27% inhibition at 0.01 mM); Homo sapiens [Hosoda 2007]
- 4-(1-[4-[acetyl(methyl)amino]phenyl]cyclobutyl)phenyl diethylcarbamate (16% inhibition at 0.01 mM); Homo sapiens [Hosoda 2007]
- 4-(1-[4-[acetyl(methyl)amino]phenyl]cycloheptyl)phenyl diethylcarbamate (25% inhibition at 0.01 mM; 46% inhibition at 0.01 mM); Homo sapiens [Hosoda 2007]
- 4-(1-[4-[acetyl(methyl)amino]phenyl]cyclopentyl)phenyl diethylcarbamate (5% inhibition at 0.01 mM); Homo sapiens [Hosoda 2007]
- 4-(2-[5-[(diphenylmethyl)carbamoyl]-1-benzofuran-2-yl]phenoxy)butanoic acid (isoform I, 50% inhibition at 310 nM, isoform II, 50% inhibition above 0.1 mM); Homo sapiens [Occhiato 2004]
- 4-(2-[6-[(diphenylmethyl)carbamoyl]-1-benzofuran-2-yl]phenoxy)butanoic acid (isoform I, 50% inhibition at 62 nM, isoform II, 50% inhibition at 270 nM); Homo sapiens [Occhiato 2004]
- 4-(3-(4-(N-methylacetamido)phenyl)pentan-3-yl)phenyl dibenzylcarbamate (competitive inhibitor); Homo sapiens [Hosoda 2007]
- 4-(4'-formylphenoxy)benzoic acid (37°C, pH 6.6, 7% inhibition at 0.01 mM, isoform I, 37°C, pH 5.5, 16% inhibition at 0.01 mM, isoform II); Rattus norvegicus [Picard 2002a]
- 4-(4'-formylphenoxy)benzoic acid (pH 5.5, 37°C, BPH tissue, 50% inhibition at 0.007 mM); Homo sapiens [Picard 2002a]
- 4-(biphenyl-4'-yloxy)phenylacetic acid (37°C, pH 6.6, 29% inhibition at 0.01 mM, isoform I, 37°C, pH 5.5, 50% inhibition at 0.0096 mM, isoform II); Rattus norvegicus [Picard 2002a]
- 4-(biphenyl-4'-yloxy)phenylacetic acid (pH 5.5, 37°C, BPH tissue, 50% inhibition at 0.00006 mM); Homo sapiens [Picard 2002a]
- 4-(biphenyl-4'-yloxy)phenylformic acid (37°C, pH 6.6, 21% inhibition at 0.01 mM, isoform I, 37°C, pH 5.5, 15% inhibition at 0.01 mM, isoform II); Rattus norvegicus [Picard 2002a]
- 4-(biphenyl-4'-yloxy)phenylformic acid (pH 5.5, 37°C, BPH tissue, 50% inhibition at 0.000006 mM); Homo sapiens [Picard 2002a]
- 4-(N-(diphenyl)acetyl-4-piperidinyloxy)benzoic acid (isoform 1, pH 6.6, 37°C, 62% inhibition at 0.01 mM, isoform 2, pH 5.5, 37°C, 58% inhibition at 0.01 mM); Rattus norvegicus [Picard 2002b]
- 4-(N-(diphenyl)acetyl-4-piperidinyloxy)benzoic acid (pH 5.5, 37°C, BPH tissue, 50% inhibition at 0.0013 mM); Homo sapiens [Picard 2002b]
- 4-(N-(diphenyl)carbamoyl-4-piperidinyloxy)benzoic acid (isoform 1, pH 6.6, 37°C, 53% inhibition at 0.01 mM, isoform 2, pH 5.5, 37°C, 50% inhibition at 0.01 mM); Rattus norvegicus [Picard 2002b]
- 4-(N-(diphenyl)carbamoyl-4-piperidinyloxy)benzoic acid (pH 5.5, 37°C, DU145 cells, 10% inhibition at 0.01 mM, BPH tissue, 68% inhibition at 0.01 mM); Homo sapiens [Picard 2002b]
- 4-(N-(tert-butyloxycarbonyl)-4-piperidinyloxy)benzoic acid (isoform 1, pH 6.6, 37°C, 4% inhibition at 0.01 mM, isoform 2, pH 5.5, 37°C, 12% inhibition at 0.01 mM); Rattus norvegicus [Picard 2002b]
- 4-(N-(tert-butyloxycarbonyl)-4-piperidinyloxy)benzoic acid (pH 5.5, 37°C, DU145 cells, 2% inhibition at 0.01 mM, BPH tissue, 50% inhibition at 0.0078 mM); Homo sapiens [Picard 2002b]
- 4-(N-adamantanoyl-4-piperidinyloxy)benzoic acid (isoform 1, pH 6.6, 37°C, 18% inhibition at 0.01 mM, isoform 2, pH 5.5, 37°C, 21% inhibition at 0.01 mM); Rattus norvegicus [Picard 2002b]
- 4-(N-adamantanoyl-4-piperidinyloxy)benzoic acid (pH 5.5, 37°C, DU145 cells, 7% inhibition at 0.01 mM, BPH tissue, 50% inhibition at 0.00043 mM); Homo sapiens [Picard 2002b]
- 4-[(6E)-3-oxo-7-phenylhept-6-en-1-yl]phenyl acetate; Homo sapiens [Srivilai 2017b]
- 4-[1-[4-(acetylamino)-3-methylphenyl]-1-ethylpropyl]-2-methylphenyl diethylcarbamate (17% inhibition at 0.01 mM); Homo sapiens [Hosoda 2007]
- 4-[2-(6-[[bis(4-fluorophenyl)methyl]carbamoyl]-1-benzofuran-2-yl)phenoxy]butanoic acid (isoform I, 50% inhibition at 50 nM, isoform II, 50% inhibition at 340 nM); Homo sapiens [Occhiato 2004]
- 4-[2-(6-[[bis(4-methoxyphenyl)methyl]amino]-1-benzofuran-2-yl)phenoxy]butanoic acid (isoform I, 50% inhibition at 42 nM, isoform II, 50% inhibition at 480 nM); Homo sapiens [Occhiato 2004]
- 4-[2-(6-[[bis(4-methoxyphenyl)methyl]carbamoyl]-1-benzofuran-2-yl)phenoxy]butanoic acid (isoform I, 50% inhibition at 130 nM, isoform II, 50% inhibition at 930 nM); Homo sapiens [Occhiato 2004]
- 4-[3-[(2,2-diphenyl-1,3-benzodioxol-5-yl)oxy]-2-methyl-1H-indol-1-yl]butanoic acid (isoform I, 50% inhibition at 10 nM, isoform II, 50% inhibition at 6300 nM); Homo sapiens [Occhiato 2004]
- 4-Androsten-3-one-17beta-carboxylic acid (competitive); Homo sapiens [Voigt 1973]
- 4-Aza-4-methyl-5alpha-pregnane-3,20-dione; Rattus norvegicus [Bertics 1984b, Campbell 1989]
- 4-Aza-4-methyl-5alpha-pregnane-3,20-dione (competitive against progesterone, reversible, transition state analog); Rattus norvegicus [Bertics 1984a]
- 4-azasteroids; Homo sapiens [Occhiato 2004]
- 4-azasteroids (competitive inhibition); Homo sapiens [Metcalf 1989]
- 4-bromo-17alpha-(p-fluorobenzoyloxy)-4-pregnene-3,20-dione (competitive); Penicillium crustosum [Flores 2003]
- 4-carboxy-4'-(N,N-dicyclohexyl)-aminobiphenyl (pH 5.5, 37°C, BPH tissue, 50% inhibition at 0.0014 mM, DU145 cells, 44% inhibition at 0.003 mM); Rattus norvegicus [Picard 2002a]
- 4-carboxy-4'-(N,N-dicyclohexyl)-aminobiphenyl (pH 5.5, 37°C, BPH tissue, 50% inhibition at 0.0047 mM, DU145 cells, 44% inhibition at 0.001 mM); Homo sapiens [Picard 2002a]
- 4-carboxy-4'-(N,N-diisobutyl)-aminobiphenyl (37°C, pH 6.6, 24% inhibition at 0.001 mM, isoform I, 37°C, pH 5.5, 37% inhibition at 0.001 mM, isoform II); Rattus norvegicus [Picard 2002a]
- 4-carboxy-4'-(N,N-diisobutyl)-aminobiphenyl (pH 5.5, 37°C, BPH tissue, 50% inhibition at 0.004 mM, DU145 cells, 16% inhibition at 0.001 mM); Homo sapiens [Picard 2002a]
- 4-carboxy-4'-(N,N-diisopropyl)-aminobiphenyl (37°C, pH 6.6, 4% inhibition at 0.01 mM, isoform I, 37°C, pH 5.5, 10% inhibition at 0.01 mM, isoform II); Rattus norvegicus [Picard 2002a]
- 4-carboxy-4'-(N,N-diisopropyl)-aminobiphenyl (pH 5.5, 37°C, BPH tissue, 15% inhibition at 0.001 mM, DU145 cells, 9% inhibition at 0.001 mM); Homo sapiens [Picard 2002a]
- 4-carboxy-4'-(N,N-diphenyl)-aminobiphenyl (37°C, pH 6.6, 50% inhibition at 0.00046 mM, isoform I, 37°C, pH 5.5, 50% inhibition at 0.003 mM, isoform II); Rattus norvegicus [Picard 2002a]
- 4-carboxy-4'-(N,N-diphenyl)-aminobiphenyl (pH 5.5, 37°C, BPH tissue, 50% inhibition at 0.00233 mM, DU145 cells, 28% inhibition at 0.001 mM); Homo sapiens [Picard 2002a]
- 4-carboxy-4'-(N-adamantyl)-aminobiphenyl (37°C, pH 6.6, 50% inhibition at 0.0056 mM, isoform I, 37°C, pH 5.5, 50% inhibition at 0.01 mM, isoform II); Rattus norvegicus [Picard 2002a]
- 4-carboxy-4'-(N-adamantyl)-aminobiphenyl (pH 5.5, 37°C, BPH tissue, 50% inhibition at 0.0019 mM, DU145 cells, 16% inhibition at 0.001 mM); Homo sapiens [Picard 2002a]

References:
[Bertics 1984a] Bertics, P.J.; Edman, C.F.; Karavolas, H.J. Potent inhibition of the hypothalamic progesterone 5alpha-reductase by a 5alpha-dihydroprogesterone analog (1984), J. Biol. Chem., 259, 107-111.
[Wendroth 1990] Wendroth, S.; Seitz, H.U. Characterization and localization of progesterone 5alpha-reductase from cell cultures of foxglove (Digitalis lanata EHRH) (1990), Biochem. J., 266, 41-46.
[Bertics 1985] Bertics, P.J.; Karavolas, H.J. Pituitary progesterone 5alpha-reductase: solubilization and partial characterization (1985), J. Steroid Biochem., 22, 795-802.
[Bertics 1984b] Bertics, P.J.; Karavolas, H.J. Partial characterization of the microsomal and solubilized hypothalamic progesterone 5alpha-reductase (1984), J. Steroid Biochem., 21, 305-314.
[Holt 1990b] Holt, D.A.; Levy, M.A.; Ladd, D.L.; Oh, H.J.; Erb, J.M.; Heaslip, J.I.; Brandt, M.; Metcalf, B.M. Steroidal A ring aryl carboxylic acids: a new class of steroid 5alpha-reductase inhibitors (1990), J. Med. Chem., 33, 937-942.
[Metcalf 1989] Metcalf, B.W.; Holt, D.A.; Levy, M.A.; Erb, J.M.; Heaslip, J.I.; Brandt, M.; Oh, H.J. Potent inhibition of human steroid 5alpha-reductase (EC 1.3.1.30) by 3-androstene-3-carboxylic acids (1989), Bioorg. Chem., 17, 372-376.
[Campbell 1989] Campbell, J.S.; Karavolas, H.J. The kinetic mechanism of the hypothalamic progesterone 5alpha-reductase (1989), J. Steroid Biochem., 32, 283-289.
[Cheng 1975a] Cheng, Y.J.; Karavolas, H.J. Properties and subcellular distribution of DELTA4-steroid (progesterone) 5alpha-reductase in rat anterior pituitary (1975), Steroids, 26, 57-71.
[Ichihara 1987] Ichihara, K.; Tanaka, C. Specific stimulation of steroid 5alpha-reductase solubilized from rat liver microsomes by endogenous phosphatidylserine (1987), Biochem. Biophys. Res. Commun., 149, 482-487.
[Cheng 1975b] Cheng, Y.J.; Karavolas, H.J. Subcellular distribution and properties of progesterone (delta4-steroid) 5alpha-reductase in rat medial basal hypothalamus (1975), J. Biol. Chem., 250, 7997-8003.
[McGuire 1960] McGuire, J.S.; Hollis, V.W.; Tomkins, G.M. Some characteristics of the microsomal steroid reductase (5alpha) of rat liver (1960), J. Biol. Chem., 235, 3112-3117.
[Blohm 1980] Blohm, T.R.; Metcalf, B.W.; Laughlin, M.E.; Sjoerdsma, A.; Schatzman, G.L. Inhibition of testosterone 5alpha-reductase by a proposed enzyme-activated, active site-directed inhibitor (1980), Biochem. Biophys. Res. Commun., 95, 273-280.
[Voigt 1973] Voigt, W.; Hsia, S.I. Further studies on testosterone 5 -reductase of human skin. Structural features of steroid inhibitors (1973), J. Biol. Chem., 248, 4280-4285.
[Scheer 1983] Scheer, H.; Robaire, B. Solubilization and partial characterization of rat epididymal delta 4-steroid 5alpha-reductase (cholestenone 5alpha-reductase) (1983), Biochem. J., 211, 65-74.
[Shefer 1965] Shefer, S.; Hauser, S.; Mosbach, E.H. Studies on the biosynthesis of 5alpha-cholestan-3beta-ol 1.Cholestenone of rat liver (1965), J. Biol. Chem., 241, 946-952.
[Bhattacharyya 1995] Bhattacharyya, A.K.; Chavan, A.J.; Haley, B.E.; Taylor, M.F.; Collins, D.C. Identification of the NADP(H) binding site of rat liver microsomal 5alpha-reductase (isoenzyme-1): purification of a photolabeled peptide corresponding to the adenine binding domain (1995), Biochemistry, 34, 3663-3669.
[Beckmann 1993] Beckmann, M.W.; Wieacker, P.; Dereser, M.M.; Flecken, U.; Breckwoldt, M. Influence of steroid hormones on 5alpha-reductase activity in female and male genital skin fibroblats in culture (1993), Acta Endocrinol., 128, 161-167.
[Cooke 1997] Cooke, G.M.; Pothier, F.; Murphy, B.D. The effects of progesterone, 4,16-androstadien-3-one and MK-434 on the kinetics of pig testis microsomal testosterone-4-ene 5alpha-reductase activity (1997), J. Steroid Biochem. Mol. Biol., 60, 353-359.
[Matsuda 2002] Matsuda, H.; Yamazaki, M.; Naruo, S.; Asanuma, Y.; Kubo, M. Anti-androgenic and hair growth promoting activities of Lygodii spora (spore of Lygodium japonicum) I. Active constituents inhibiting testosterone 5alpha-reductase (2002), Biol. Pharm. Bull., 25, 622-626.
[Killian 2003] Killian, J.; Pratis, K.; Clifton, R.J.; Stanton, P.G.; Robertson, D.M.; O'Donnell, L. 5alpha-reductase isoenzymes 1 and 2 in the rat testis during postnatal development (2003), Biol. Reprod., 68, 1711-1718.
[Lee 2004] Lee, H.H.; Ho, C.T.; Lin, J.K. Theaflavin-3,3'-digallate and penta-O-galloyl-beta-D-glucose inhibit rat liver microsomal 5alpha-reductase activity and the expression of androgen receptor in LNCaP prostate cancer cells (2004), Carcinogenesis, 25, 1109-1118.
[Cabeza 2004] Cabeza, M.; Flores, E.; Heuze, I.; Sanchez, M.; Bratoeff, E.; Ramirez, E.; Francolugo, V.A. Novel 17 substituted pregnadiene derivatives as 5alpha-reductase inhibitors and their binding affinity for the androgen receptor (2004), Chem. Pharm. Bull., 52, 535-539.
[Picard 2002a] Picard, F.; Hartmann, R.W. N-Substituted 4-(4-carboxyphenoxy)benzamides.: Synthesis and evaluation as inhibitors of steroid 5alpha-reductase type 1 and 2 (2002), J. Enzyme Inhib. Med. Chem., 17, 187-196.
[Picard 2002b] Picard, F.; Barassin, S.; Mokhtarian, A.; Hartmann, R.W. Synthesis and evaluation of 2'-substituted 4-(4'-carboxy- or 4'-carboxymethylbenzylidene)-N-acylpiperidines: highly potent and in vivo active steroid 5alpha-reductase type 2 inhibitors (2002), J. Med. Chem., 45, 3406-3417.
[Occhiato 2004] Occhiato, E.G.; Guarna, A.; Danza, G.; Serio, M. Selective non-steroidal inhibitors of 5alpha-reductase type 1 (2004), J. Steroid Biochem. Mol. Biol., 88, 1-16.
[Ranjan 2002] Ranjan, M.; Diffley, P.; Stephen, G.; Price, D.; Walton, T.J.; Newton, R.P. Comparative study of human steroid 5alpha-reductase isoforms in prostate and female breast skin tissues: sensitivity to inhibition by finasteride and epristeride (2002), Life Sci., 71, 115-126.
[Flores 2003] Flores, E.; Cabeza, M.; Quiroz, A.; Bratoeff, E.; Garcia, G.; Ramirez, E. Effect of a novel steroid (PM-9) on the inhibition of 5alpha-reductase present in Penicillium crustosum broths (2003), Steroids, 68, 271-275.
[Woelfling 2004] Woelfling, J.; Hackler, L.; Mernyak, E.; Schneider, G.; Toth, I.; Szecsi, M.; Julesz, J.; Sohar, P.; Csampai, A. Neighboring group participation. Part 15. Stereoselective synthesis of some steroidal tetrahydrooxazin-2-ones, as novel presumed inhibitors of human 5alpha-reductase (2004), Steroids, 69, 451-460.
[Guzman 2005] Guzman, D.C.; Mejia, G.B.; Vazquez, I.E.; Garcia, E.H.; del Angel, D.S.; Olguin, H.J. Effect of testosterone and steroids homologues on indolamines and lipid peroxidation in rat brain (2005), J. Steroid Biochem. Mol. Biol., 94, 369-373.
[Sanchez 2005] Sanchez, P.; Torres, J.M.; Ortega, E. Effects of dihydrotestosterone on brain mRNA levels of steroid 5alpha-reductase isozymes in early postnatal life of rat (2005), Neurochem. Res., 30, 577-581.
[Hirata 2007] Hirata, N.; Tokunaga, M.; Naruto, S.; Iinuma, M.; Matsuda, H. Testosterone 5alpha-reductase inhibitory active constituents of Piper nigrum leaf (2007), Biol. Pharm. Bull., 30, 2402-2405.
[McCarthy 2007] McCarthy, A.R.; Hartmann, R.W.; Abell, A.D. Evaluation of 4-substituted bicyclic pyridones as non-steroidal inhibitors of steroid 5alpha-reductase (2007), Bioorg. Med. Chem. Lett., 17, 3603-3607.
[Hosoda 2007] Hosoda, S.; Hashimoto, Y. 3,3-diphenylpentane skeleton as a steroid skeleton substitute: novel inhibitors of human 5alpha-reductase 1 (2007), Bioorg. Med. Chem. Lett., 17, 5414-5418.
[Sanchez 2008a] Sanchez, P.; Torres, J.M.; Vilchez, P.; Del Moral, R.G.; Ortega, E. Effects of sulpiride on mRNA levels of steroid 5alpha-reductase isozymes in prostate of adult rats (2008), IUBMB Life, 60, 68-72.
[Bratoeff 2007] Bratoeff, E.; Sainz, T.; Cabeza, M.; Heuze, I.; Recillas, S.; Perez, V.; Rodriguez, C.; Segura, T.; Gonzales, J.; Ramirez, E. Steroids with a carbamate function at C-17, a novel class of inhibitors for human and hamster steroid 5alpha-reductase (2007), J. Steroid Biochem. Mol. Biol., 107, 48-56.
[Assinder 2008] Assinder, S.J. Oxytocin increases 5alpha -reductase activity of human prostate epithelial cells, but not stromal cells (2008), Prostate, 68, 115-121.
[Szécsi 2010] Szécsi, M.; Ondré, D.; Tóth, I.; Magony, S.; Wölfling, J.; Schneider, G.; Julesz, J. Determination of rat 5alpha-reductase type 1 isozyme activity and its inhibition by novel steroidal oxazolines (2010), Acta Biol. Hung., 61, 274-281.
[Wang 2010] Wang, X.; Liao, J.; Yin, D.; Zhan, F.; Dai, S.; Xie, G.; Sang, X. Establishment of a novel model for studying the effects of extracts of Chinese herb medicine on human type II 5alpha-reductase in vitro. (2010), Yakugaku Zasshi, 130, 1207-1214.
[Lin 2010] Lin, S.F.; Lin, Y.H.; Lin, M.; Kao, Y.F.; Wang, R.W.; Teng, L.W.; Chuang, S.H.; Chang, J.M.; Yuan, T.T.; Fu, K.C.; Huang, K.P.; Lee, Y.S.; Chiang, C.C.; Yang, S.C.; Lai, C.L.; Liao, C.B.; Chen, P.; Lin, Y.S.; Lai, K.T.; Huang, H.J.; Yang, J.Y.; Liu, C.W.; Wei, W.Y.; Chen, C.K.; Hiipakka, R.A.; Liao, S.; Huang, J.J. Synthesis and structure-activity relationship of 3-O-acylated (-)-epigallocatechins as 5?-reductase inhibitors (2010), Eur. J. Med. Chem., 45, 6068-6076.
[Aggarwal 2012] Aggarwal, S.; Thareja, S.; Bhardwaj, T.R.; Haupenthal, J.; Hartmann, R.W.; Kumar, M. Synthesis and biological evaluation of novel unsaturated carboxysteroids as human 5alpha-reductase inhibitors: a legitimate approach (2012), Eur. J. Med. Chem., 54, 728-739.
[Tesone 2012] Tesone, A.J.; Regueira, E.; Canosa, L.F.; Ceballos, N.R. 5alpha-Reductase, an enzyme regulating glucocorticoid action in the testis of Rhinella arenarum (Amphibia: Anura) (2012), Gen. Comp. Endocrinol., 176, 500-506.
[Murata 2012a] Murata, K.; Noguchi, K.; Kondo, M.; Onishi, M.; Watanabe, N.; Okamura, K.; Matsuda, H. Inhibitory activities of Puerariae Flos against testosterone 5alpha-reductase and its hair growth promotion activities (2012), J. Nat. Med., 66, 158-165.
[Sharif 2013] Sharif, A.; Shoae-Hassani, A.; Sharif, S.; Banafshe, H.R.; Mortazavi-Tabatabaei, S.A.; Verdi, J. 5alpha-reductase 1 regulates spinal cord testosterone after morphine administration (2013), Neurol. Sci., 34, 19-23.
[Arellano 2011] Arellano, Y.; Bratoeff, E.; Garrido, M.; Soriano, J.; Heuze, Y.; Cabeza, M. New ester derivatives of dehydroepiandrosterone as 5alpha-reductase inhibitors (2011), Steroids, 76, 1241-1246.
[Srivilai 2017b] Srivilai, J.; Rabgay, K.; Khorana, N.; Waranuch, N.; Nuengchamnong, N.; Wisuitiprot, W.; Chuprajob, T.; Changtam, C.; Suksamrarn, A.; Chavasiri, W.; Sornkaew, N.; Ingkaninan, K. Anti-androgenic curcumin analogues as steroid 5-alpha reductase inhibitors (2017), Med. Chem. Res., 26, 1550-1556 .
[Karnsomwan 2017] Karnsomwan, W.; Netcharoensirisuk, P.; Rungrotmongkol, T.; De-Eknamkul, W.; Chamni, S. Synthesis, biological evaluation and molecular docking of avicequinone C analogues as potential steroid 5alpha-reductase inhibitors (2017), Chem. Pharm. Bull., 65, 253-260 .
[Peng 2020] Peng, H.M.; Valentin-Goyco, J.; Im, S.C.; Han, B.; Liu, J.; Qiao, J.; Auchus, R.J. Expression in Escherichia Coli, purification, and functional reconstitution of human steroid 5alpha-reductases (2020), Endocrinology, 161, bqaa117 .